A biochemical reaction

[Equation]
Hydrogen peroxide + 2 Ferrocytochrome c <=> 2 Ferricytochrome c + 2 H2O

[Compounds]
H2O (C00001, H2O)
Hydrogen peroxide (C00027, H2O2)
Ferricytochrome c (C00125, C42H44FeN8O8S2R4)
Ferrocytochrome c (C00126, C42H44FeN8O8S2R4)

[Substrate-product pairs]
Ferricytochrome c / Ferrocytochrome c (RC00016)

Name of this reaction: ferrocytochrome-c:hydrogen-peroxide oxidoreductase
KEGG reaction R00017

[Enzymes]
cytochrome-c peroxidase (EC 1.11.1.5)

[Cross-references]
RHEA: 16584
